Wnt signaling pathway in the primary cilia
Primary cilia and kidney injury: current research status and future perspectives. Shixuan Wang, et al. Am J Physiol Renal Physiol. 2013 Oct 15;305(8):F1085-F1098. PMC3798724, Fig. 2

Wnt signaling pathway in the primary cilia. Binding of Wnt to Frizzled3 stabilizes β-catenin, which translocates to the nucleus and activates target genes with TCF/LEF by the canonical pathway. Instead of β-catenin, Dishevelled2 transmits signals to small GTPase or inositol 1,4,5-trisphosphate (IP3) receptor by the noncanonical pathway, which regulates the cytoskeleton and calcium respectively. ER, endoplasmic reticulum.

Candidate Homo sapiens genes, from OCR of the figure and alias matching: FZD3, VANGL2, APC, CTNNB1
